Relations of Homo sapiens PLCG2 in NCI Pathway Interaction Database, through Pathway Commons
Pathway Commons derived these pairs by rule from the database's reactions. Any PMIDs belong to those reactions, and may not test the pair.

PLCG2 catalyses a step that follows the step catalysed by PIP5K1A [PMID 164238, 1319997, 1333955, 1374290, 1374684, 1376928 and 207 more]; PIP5K1B [PMID 164238, 1333955, 1374290, 1374684, 1376928, 1381348 and 203 more]; PIP5K1C [PMID 164238, 1333955, 1374290, 1374684, 1376928, 1381348 and 203 more].